Pathway figure: Cellular and molecular regulation of osteoclastogenesis and the influence of wear debris
Paper: The Central Role of Wear Debris in Periprosthetic Osteolysis. P. Edward Purdue, et al. HSS J. 2006 Sep;2(2):102-113. PMC2488166, F1
Possible Homo sapiens genes, matched automatically to the figure's text: TNFRSF11A, TRRAP, IFNA1, CA2, TNFSF11, TNFRSF11B

Caption: Cellular and molecular regulation of osteoclastogenesis and the influence of wear debris. Osteoclast precursor cells (OCP) are recruited to the periprosthetic tissues and differentiate into functional osteoclasts (OC), which resorb bone by generation of a resorption pit into which enzymes such as Cathepsin K, tartrate-resistant acid phosphatase (TRAP), and carbonic anhydrase II (CAII) are secreted. Osteoclast maturation and activation is mediated by interaction of RANKL (which can also exist as a cell surface signaling molecule; not shown for clarity) with the OCP receptor RANK. Osteoprotegerin (OPG), a soluble decoy receptor for RANKL, inhibits this pathway, as does the T lymphocyte cytokine, interferon (IFN) gamma. Various other cell types, including macrophages, fibroblasts, and osteoblasts, can modulate this pathway via production of chemokines and proinflammatory cytokines, and can also contribute directly to tissue destruction and/or formation through expression of proteases and collagens. Positive (+) and negative (−) effects of wear particles on key aspects of this complex regulatory system are shown, as are important steps where possible particles involvement has yet to be established (?)
